Organism: Pseudomonas savastanoi pv. phaseolicola (strain 1448A / Race 6) (Pseudomonas syringae pv. phaseolicola (strain 1448A / Race 6))

Sub-pathway: dimethylallyl diphosphate from (2E)-4-hydroxy-3-methylbutenyl diphosphate
Step 1 of 1: 4-hydroxy-3-methylbut-2-enyl diphosphate reductase, gene ispH (PSPPH_0724), UniProt Q48NK3, EC 1.17.7.4
  isopentenyl diphosphate + 2 oxidized [2Fe-2S]-[ferredoxin] + H2O = (2E)-4-hydroxy-3-methylbut-2-enyl diphosphate + 2 reduced [2Fe-2S]-[ferredoxin] + 2 H(+) [RHEA:24488]
  dimethylallyl diphosphate + 2 oxidized [2Fe-2S]-[ferredoxin] + H2O = (2E)-4-hydroxy-3-methylbut-2-enyl diphosphate + 2 reduced [2Fe-2S]-[ferredoxin] + 2 H(+) [RHEA:24825]
  Cofactors: [4Fe-4S] cluster
  Evidence for the pathway: by sequence model

Pathway: dimethylallyl diphosphate biosynthesis (isoprenoid biosynthesis) in Pseudomonas savastanoi pv. phaseolicola (strain 1448A / Race 6) (Pseudomonas syringae pv. phaseolicola (strain 1448A / Race 6)).
